A compound

Properties
- Formula: C15H15ClN4O6S
- Exact mass: 414.0401
- Mol weight: 414.8208

Classification
- Pesticides > Pesticides > Herbicides > Sulfonylurea herbicides

Name of this compound: Chlorimuron-ethyl
KEGG compound C10943
Also called: Chlorimuron ethyl

Cross-references
- CAS: 90982-32-4
- PubChem: 13126
- ChEBI: 47319
- PDB-CCD: CIE[PDBj]
- NIKKAJI: J372.959A
